References for The Orthoreovirus Fusion-associated Small Transmembrane (FAST) Family (TC 1.G.13)

Ciechonska M. and Duncan R. (2014). Lysophosphatidylcholine reversibly arrests pore expansion during syncytium formation mediated by diverse viral fusogens. J Virol. 88(11):6528-31.
Ciechonska M., Key T. and Duncan R. (2014). Efficient reovirus- and measles virus-mediated pore expansion during syncytium formation is dependent on annexin A1 and intracellular calcium. J Virol. 88(11):6137-47.
Corcoran, J.A. and R. Duncan. (2004). Reptilian reovirus utilizes a small type III protein with an external myristylated amino terminus to mediate cell-cell fusion. J. Virol. 78: 4342-4351.
Corcoran, J.A., R. Syvitski, D. Top, R.M. Epand, R.F. Epand, D. Jakeman, and R. Duncan. (2004). Myristoylation, a protruding loop, and structural plasticity are essential features of a nonenveloped virus fusion peptide motif. J. Biol. Chem. 279: 51386-51394.
Read, J., E.K. Clancy, M. Sarker, R. de Antueno, D.N. Langelaan, H.B. Parmar, K. Shin, J.K. Rainey, and R. Duncan. (2015). Reovirus FAST Proteins Drive Pore Formation and Syncytiogenesis Using a Novel Helix-Loop-Helix Fusion-Inducing Lipid Packing Sensor. PLoS Pathog 11: e1004962.
Top, D., J.A. Read, S.J. Dawe, R.T. Syvitski, and R. Duncan. (2012). Cell-cell membrane fusion induced by p15 fusion-associated small transmembrane (FAST) protein requires a novel fusion peptide motif containing a myristoylated polyproline type II helix. J. Biol. Chem. 287: 3403-3414.